Curated chemical-gene interactions, Comparative Toxicogenomics Database
Organism: organism not stated

The compound binds to protein:
- HTR1B, HTR1D (PMID 11134654)

Interactions in context:
- the compound binds to and results in decreased activity of HTR1B protein (PMID 11134656)
- the compound binds to and results in increased activity of HTR1B protein (PMID 11907491)
- the compound binds to and results in decreased activity of HTR1D protein (PMID 11134656)
- the compound binds to and results in increased activity of HTR1D protein (PMID 11907491)

Compound: almotriptan (MeSH C409045)
